Itgb3: innate immunity interactions
Curated in InnateDB. Organism: Mus musculus.

Complex of 3 interactors (physical association). anti bait coimmunoprecipitation, platelet, peripheral blood, PMID 18840708
Complex of 3 interactors (physical association). coimmunoprecipitation, macrophage, bone marrow, PMID 17353363
Src physically interacts with Itgb3 (physical interaction). coimmunoprecipitation, macrophage, bone marrow, PMID 17353363
Syk physically interacts with Itgb3 (physical interaction). coimmunoprecipitation, macrophage, bone marrow, PMID 17353363
Tal1 interacts with Itgb3 (physical association; Itgb3 dna). chromatin immunoprecipitation assay, hematopoietic progenitor cell, hematopoietic cell line, PMID 19346495